A KEGG ortholog group

Functional classification
- KEGG Orthology (KO) > Brite Hierarchies > Protein families: metabolism > Peptidases and inhibitors
- KEGG Orthology (KO) > Brite Hierarchies > Protein families: signaling and cellular processes > Secretion system
- KEGG Orthology (KO) > Brite Hierarchies > Protein families: signaling and cellular processes > Bacterial motility proteins
- Enzymes > 3. Hydrolases > 3.4  Acting on peptide bonds (peptidases) > 3.4.23  Aspartic endopeptidases > 3.4.23.52  preflagellin peptidase
- Peptidases and inhibitors > Aspartic peptidases > Family A24: type IV prepilin peptidase family
- Secretion system > Type II secretion system > Archaeal flagellar protein
- Bacterial motility proteins > Flagellar system > Archaeal flagellar assembly proteins

This ortholog is archaeal preflagellin peptidase FlaK.
KEGG ortholog K07991
Symbol: flaK
EC: 3.4.23.52

Cross-references
- COG: COG1989
- TC: 1.A.54.4

References
- Bardy SL and Jarrell KF. FlaK of the archaeon Methanococcus maripaludis possesses preflagellin peptidase activity. FEMS Microbiol Lett 208:53-9 (2002) doi:10.1111/j.1574-6968.2002.tb11060.x
